Pathway figure: Working model of the transgenerational inheritance of the downregulation of innate immunity induced by PS-NPs
Paper: Parental polystyrene nanoplastics exposure increases susceptibility to pathogen infection in offspring via H3K36me3-UPRER-collagen pathway. Fang Liu, et al. Cell Commun Signal. 2026;24(NA). PMC13097860, F8

Caption: Working model of the transgenerational inheritance of the downregulation of innate immunity induced by PS-NPs. Parental exposure to PS-NPs inhibits the IRE-1/XBP-1 branch of the UPRER and downregulates collagen gene expression, compromising both molecular and structural immunity. PS-NPs also reduce germline histone H3K36me3 levels via MES-4, establishing an epigenetic mark that transmits transcriptional repression of UPRER and collagen-related genes to F1-F2 progeny. These events collectively result in heritable immunosuppression independent of DNA methylation and ncRNA pathways. Abbreviations: PS-NPs, polystyrene nanoplastics; UPRER, endoplasmic reticulum unfolded protein response; H3K36me3, histone H3 lysine 36 trimethylation; MES-4, histone lysine N-methyltransferase MES-4; ncRNA, non-coding RNA; P0, parental generation; F1, first filial generation; F2, second filial generation
